Reaction: 31 malonyl-CoA + 27 (E)-4-coumaroyl-CoA + 21 NADPH = 21 isoliquiritigenin + 21 CO2 + 21 NADP(+) + 58 CoA + 21 H2O
Not balanced or not checked.
Compounds:
- malonyl-CoA (MNXM1106093; chebi:57384), C24H33N7O19P3S, charge -5, SMILES CC(C)(COP(=O)([O-])OP(=O)([O-])OC[C@H]1O[C@@H](N2C=NC3=C2N=CN=C3N)[C@H](O)[C@@H]1OP(=O)([O-])[O-])[C@@H](O)C(=O)NCCC(=O)NCCSC(=O)CC(=O)[O-]
- (E)-4-coumaroyl-CoA (MNXM1363816; chebi:85008), C30H38N7O18P3S, charge -4, SMILES CC(C)(COP(=O)([O-])OP(=O)([O-])OC[C@H]1O[C@@H](N2C=NC3=C2N=CN=C3N)[C@H](O)[C@@H]1OP(=O)([O-])[O-])[C@@H](O)C(=O)NCCC(=O)NCCSC(=O)/C=C/C1=CC=C(O)C=C1
- NADPH (MNXM738702; chebi:57783), C21H26N7O17P3, charge -4, SMILES NC(=O)C1=CN([C@@H]2O[C@H](COP(=O)([O-])OP(=O)([O-])OC[C@H]3O[C@@H](N4C=NC5=C4N=CN=C5N)[C@H](OP(=O)([O-])[O-])[C@@H]3O)[C@@H](O)[C@H]2O)C=CC1
- isoliquiritigenin (MNXM1106769; chebi:310312), C15H12O4, charge 0, SMILES O=C(/C=C/C1=CC=C(O)C=C1)C1=C(O)C=C(O)C=C1
- CO2 (MNXM13; chebi:16526), CO2, charge 0, SMILES O=C=O
- NADP(+) (MNXM5; chebi:58349), C21H25N7O17P3, charge -3, SMILES NC(=O)C1=CC=C[N+]([C@@H]2O[C@H](COP(=O)([O-])OP(=O)([O-])OC[C@H]3O[C@@H](N4C=NC5=C4N=CN=C5N)[C@H](OP(=O)([O-])[O-])[C@@H]3O)[C@@H](O)[C@H]2O)=C1
- CoA (MNXM727276; chebi:57287), C21H32N7O16P3S, charge -4, SMILES CC(C)(COP(=O)([O-])OP(=O)([O-])OC[C@H]1O[C@@H](N2C=NC3=C2N=CN=C3N)[C@H](O)[C@@H]1OP(=O)([O-])[O-])[C@@H](O)C(=O)NCCC(=O)NCCS
- H2O (WATER; mnx:WATER), H2O, charge 0, SMILES [H]O[H]

The same reaction in each source database:
- ModelSEED: 21 NADPH + 80 H+ + 31 Malonyl-CoA + 27 4-Coumaroyl-CoA = 21 H2O + 21 NADP + 58 CoA + 21 CO2 + 21 Isoliquiritigenin

Names: R_malonyl_CoA_4_coumaroyl_CoA_malonyltransferase__cyclizing__reducing_; R_R06568_c; R_malonyl_CoA_4_coumaroyl_CoA_malonyltransferase_cyclizing__reducing_

Source identifiers: ModelSEED rxn31514
MetaNetX MNXR179857
